Relations of Homo sapiens GYPB in Comparative Toxicogenomics Database, through Pathway Commons

GYPB is affected by 1-chloro-2,4-dinitrobenzene [PMID 17374397]; 2,3,7,8-tetrachlorodibenzodioxine [PMID 21296121]; aflatoxin B1 [PMID 27153756]; benzo[a]pyrene [PMID 22316170, 27901495]; bis(2-ethylhexyl) phthalate [PMID 31163220]; eugenol [PMID 17374397]; lead(0) [PMID 19921347]; nickel sulfate [PMID 17374397]; thimerosal [PMID 27188386]; valproic acid [PMID 29154799].